Increase, Inflammation leads to Increase, angiogenesis
Key event relationship 2574, AOP-Wiki
Upstream event: Increase, Inflammation
Downstream event: Increase, angiogenesis

Taxa (evidence): Homo sapiens (high)
Life stages: Adults (high)
Sex: Mixed (high)

Part of:
- Activation of the AhR leading to metastatic breast cancer (AOP 439)

Description:
Likewise, two studies evaluated the specific continuum AhR activation – increased inflammation – increased angiogenesis (Pontillo et al., 2015 Nov 19, Zárate et al., 2020 Aug). As previously mentioned, the AhR activation increases inflammation, notably through an increase in COX 2 (Bekki et al., 2015, Miller et al., 2005, Degner et al., 2009 Jan, Pontillo et al., 2015 Nov 19, Zárate et al., 2020 Aug).
COX-2 can promote angiogenesis through an increase in VEGF (Vascular endothelial growth factor) (Harris et al., 2014 Oct 10, Kirkpatrick et al., 2002). In a pathologic study characterizing 46 breast cancer specimen using immunochemistry, it was found that the density of microvessels was significantly higher in patients with COX-2 expression than in those without expression (p = 0.03) (Costa et al., 2002 Jun). The relationship between COX-2 and angiogenesis has also been shown in gastric and colorectal cancer (Tsujii et al., 1998 May 29, Uefuji et al., 2000 Jan). Indeed, colon carcinoma cells overexpressing COX-2 produce proangiogenic factors (VEGF, bFGF, TBF-β, PDGF, and endothelin-1), and stimulate endothelial migration and the formation of tube vessels. These effects were reversed by an inhibitor (NS-398). In vivo, Diclofenac, a COX-2 inhibitor, decreased angiogenesis in mice presenting a colorectal cancer (Seed et al., 1997 May 1). Likewise, in a murine model of breast cancer, celecoxib (a selective COX-2 inhibitor) reduced metastasis and tumor burden through a decrease of micro vessel density and VEGF (Yoshinaka et al., 2006 Dec, Zhang et al., 2004 Sep). In clinical studies, patients with inflammatory breast cancers have increased levels of genes involved in angiogenesis such as VEGF (Van der Auwera et al., 2004 Dec 1). Patients with an inflammatory breast cancer benefit the most from anti-angiogenic treatment bevacizumab (Pierga et al., 2012 Apr).
The evidence was classified as “moderate” due to the lack of dose response studies.